Map depicting the pathway of metabolites in glycolysis, the pentose phosphate pathway (PPP), and glutathione pathway in cultured MKN45 cells under normoxic and hypoxic (1% O2 and 5% CO2) conditions
Metabolic Profiling of Human Gastric Cancer Cells Treated With Salazosulfapyridine. Kohei Takizawa, et al. Technol Cancer Res Treat. 2020;19:1533033820928621. PMC7385828, F2

Map depicting the pathway of metabolites in glycolysis, the pentose phosphate pathway (PPP), and glutathione pathway in cultured MKN45 cells under normoxic and hypoxic (1% O2 and 5% CO2) conditions. Cells (at 80% confluence) were incubated for 24 hours under normoxia and hypoxia and subjected to metabolomic analyses. White and dark gray boxes represent the relative ratio of metabolite concentrations under normoxia and hypoxia, respectively. The graph represents enhanced lactic acid, mitigated reduced form of nicotinamide adenine dinucleotide phosphate (NADPH), and reduced glutathione (GSH) under hypoxia. Error bars represent SD (n = 3). P < .05 indicates statistical significance and is represented as ⋆.
